# Ppia
Organism: Mus musculus
Protein name: Peptidyl-prolyl cis-trans isomerase A

Receptors in cell-cell communication lists:
Bsg (Basigin): listed by CellChatDB v2, ConnectomeDB2025; CypA signalling; non-protein signaling; inferred from the human pair; PMID 36012604, 22631225
NONE: listed by Yuzwa 2016